Organism: Frankineae/Propionibacterineae/Pseudonocardiaceae
Source: RegPrecise 3
Regulator type: Transcription factor
Regulation mode: repressor
Genomes: Saccharopolyspora erythraea NRRL 2338 (2 genes); Actinosynnema mirum DSM 43827 (3 genes); Saccharomonospora viridis DSM 43017 (3 genes); Nakamurella multipartita DSM 44233 (2 genes)
Most common sites: CAGGACAAGCGTACTG, CAGTACGCTTGTACCG, CAGTACGCTTGTCCTG, CAATCCGTACGTACTG, CAGGACACGCGTACTG, CAGTACGTACGTACGG

Regulated gene orthologs, most conserved first:
- acnA (Aconitate hydratase (EC 4.2.1.3)): 4 of 4 genomes (SACE_3811, Amir_2132, Svir_22420, Namu_2293)
- icd (Isocitrate dehydrogenase [NADP] (EC 1.1.1.42)): 3 of 4 genomes (SACE_6636, Amir_6478, Svir_05050)
- acnR (Aconitase gene transcriptional regulator AcnR, TetR family): 3 of 4 genomes (Amir_2120, Svir_22500, Namu_2292)

Regulog: AcnR - Frankineae/Propionibacterineae/Pseudonocardiaceae
Biological process: Tricarboxylic acid cycle
Effector: Citrate
Regulator family: TetR
